An enzyme

Reaction
* CDP-2,3-bis-(O-phytanyl)-sn-glycerol + 1L-myo-inositol 1-phosphate = CMP + 1-archaetidyl-1D-myo-inositol 3-phosphate

Reactions in KEGG
* CDP-2,3-bis-(O-phytanyl)-sn-glycerol + 1D-myo-Inositol 3-phosphate <=> CMP + 1-Archaetidyl-1D-myo-inositol 3-phosphate (R10464)

Substrates
* CDP-2,3-bis-(O-phytanyl)-sn-glycerol; 1L-myo-inositol 1-phosphate

Products
* CMP; 1-archaetidyl-1D-myo-inositol 3-phosphate

This enzyme is archaetidylinositol phosphate synthase.
EC 2.7.8.39
Class: Transferases > Transferring phosphorus-containing groups > Transferases for other substituted phosphate groups
Systematic name: CDP-2,3-bis-(O-phytanyl)-sn-glycerol:1L-myo-inositol 1-phosphate 1-sn-archaetidyltransferase
Also called: AIP synthase

Comment
* Requires Mg2+ or Mn2+ for activity. The enzyme is involved in biosynthesis of archaetidyl-myo-inositol, a compound essential for glycolipid biosynthesis in archaea.

Orthologs
* archaetidylinositol phosphate synthase (K17884)

History
* EC 2.7.8.39 created 2013

References
* Morii H et al. A novel biosynthetic pathway of archaetidyl-myo-inositol via archaetidyl-myo-inositol phosphate from CDP-archaeol and D-glucose 6-phosphate in methanoarchaeon Methanothermobacter thermautotrophicus cells. J Biol Chem 284:30766-74 (2009) PMID:19740749
